One carbon pool by folate

34 reactions in ModelSEED biochemistry, ordered through shared intermediates.

1. 5,6,7,8-tetrahydrofolate:NAD+ oxidoreductase (rxn00684): NAD + Tetrahydrofolate <=> NADH + H+ + Dihydrofolate. EC 1.5.1.3; dG'0 8.6 +/- 0.5 kcal/mol (eQuilibrator)
2. dihydrofolate:NAD+ oxidoreductase (rxn01601): NAD + Dihydrofolate <=> NADH + H+ + Folate. EC 1.5.1.3
3. 5,6,7,8-tetrahydrofolate:NADP+ oxidoreductase (rxn12649): 2 NADPH + 2 H+ + Folate <=> 2 NADP + Tetrahydrofolate. EC 1.5.1.3
4. 5,6,7,8-tetrahydrofolate:NADP+ oxidoreductase (rxn00686): NADP + Tetrahydrofolate <=> NADPH + H+ + Dihydrofolate. EC 1.5.1.3; dG'0 4.5 +/- 1.5 kcal/mol (openTECR)
5. dihydrofolate:NADP+ oxidoreductase (rxn01602): NADP + Dihydrofolate <=> NADPH + H+ + Folate. EC 1.5.1.3
6. 5,6,7,8-tetrahydrofolate:NAD+ oxidoreductase (rxn14120): 2 NAD + Tetrahydrofolate <=> 2 NADH + 2 H+ + Folate. EC 1.5.1.3
7. 10-formyltetrahydrofolate:NADP+ oxidoreductase (rxn00688): H2O + NADP + 10-Formyltetrahydrofolate => NADPH + CO2 + H+ + Tetrahydrofolate. EC 1.5.1.6
8. Formate:tetrahydrofolate ligase (ADP-forming) (rxn00690): ATP + Formate + Tetrahydrofolate <=> ADP + Phosphate + 10-Formyltetrahydrofolate. EC 6.3.4.3; dG'0 -2.3 +/- 0.0 kcal/mol (openTECR)
9. 10-Formyltetrahydrofolate amidohydrolase (rxn00691): H2O + 10-Formyltetrahydrofolate => Formate + H+ + Tetrahydrofolate. EC 3.5.1.10; dG'0 -6.0 +/- 0.5 kcal/mol (eQuilibrator)
10. Trimethylsulfonium:tetrahydrofolate N-methyltransferase (rxn01875): Tetrahydrofolate + Trimethylsulfonium <=> H+ + 5-Methyltetrahydrofolate + Methyl sulfide. EC 2.1.1.19
11. 5-Methyltetrahydrofolate:L-homocysteine S-methyltransferase (rxn00693): Homocysteine + 5-Methyltetrahydrofolate => L-Methionine + Tetrahydrofolate. EC 2.1.1.13
12. R04326 (rxn03005): 2 H+ + Tetrahydrofolate + N-Formyl-GAR <=> H2O + 5-10-Methenyltetrahydrofolate + GAR. EC 2.1.2.2
13. 5,10-Methenyltetrahydrofolate 5-hydrolase (decyclizing) (rxn01211): H2O + 5-10-Methenyltetrahydrofolate <=> H+ + 10-Formyltetrahydrofolate. EC 3.5.4.9; dG'0 -0.4 +/- 1.3 kcal/mol (openTECR)
14. 10-Formyltetrahydrofolate:5'-phosphoribosylglycinamide formyltransferase (rxn03004): 10-Formyltetrahydrofolate + GAR <=> H+ + Tetrahydrofolate + N-Formyl-GAR. EC 2.1.2.2
15. S-aminomethyldihydrolipoylprotein:(6S)-tetrahydrofolate aminomethyltransferase (ammonia-forming) (rxn06600): Tetrahydrofolate + S-Aminomethyldihydrolipoylprotein <=> NH3 + 5-10-Methylenetetrahydrofolate + Dihydrolipolprotein. EC 2.1.2.10
16. 5,10-Methylenetetrahydrofolate:glycine hydroxymethyltransferase (rxn00692): H2O + Glycine + 5-10-Methylenetetrahydrofolate <=> L-Serine + Tetrahydrofolate. EC 2.1.2.1; dG'0 1.5 +/- 0.2 kcal/mol (openTECR)
17. 5,10-Methylenetetrahydrofolate:D-alanine 2-hydroxymethyltransferase (rxn00911): H2O + D-Alanine + 5-10-Methylenetetrahydrofolate <=> Tetrahydrofolate + 2-Methylserine. EC 2.1.2.7; dG'0 0.7 +/- 0.0 kcal/mol (openTECR)
18. 5,10-Methylenetetrahydrofolate:deoxycytidylate 5-hydroxymethyltransferase (rxn01223): H2O + 5-10-Methylenetetrahydrofolate + dCMP <=> Tetrahydrofolate + 5-Hydroxymethyldeoxycytidylate. EC 2.1.2.8; dG'0 -2.4 +/- 0.7 kcal/mol (eQuilibrator)
19. 5-Formiminotetrahydrofolate:L-glutamate N-formiminotransferase (rxn01641): L-Glutamate + 5-Formiminotetrahydrofolate <=> Tetrahydrofolate + N-Formimino-L-glutamate. EC 2.1.2.5; dG'0 0.7 +/- 1.2 kcal/mol (openTECR)
20. 5-Formiminotetrahydrofolate:glycine N-formiminotransferase (rxn01968): Glycine + 5-Formiminotetrahydrofolate <=> Tetrahydrofolate + Formiminoglycine. EC 2.1.2.4; dG'0 -0.8 +/- 0.2 kcal/mol (openTECR)
21. 10-Formyltetrahydrofolate:5'-phosphoribosyl-5-amino-4-imidazolecarboxamide formyltransferase (rxn03137): 10-Formyltetrahydrofolate + AICAR <=> Tetrahydrofolate + FAICAR. EC 2.1.2.3; dG'0 2.2 +/- 0.0 kcal/mol (openTECR)
22. 5,10-methylenetetrahydrofolate:NAD+ oxidoreductase (rxn00906): NAD + 5-10-Methylenetetrahydrofolate <=> NADH + 5-10-Methenyltetrahydrofolate. EC 1.5.1.15; dG'0 2.7 +/- 1.9 kcal/mol (openTECR)
23. S-Aminomethyldihydrolipoylprotein:(6S)-tetrahydrofolate aminomethyltransferase (ammonia-forming) (rxn01652): H2O + 5-10-Methenyltetrahydrofolate <=> H+ + 5-Formyltetrahydrofolate. EC 2.1.2.10
24. 5-Formyltetrahydrofolate cyclo-ligase (ADP-forming) (rxn01653): ATP + 5-Formyltetrahydrofolate => ADP + Phosphate + 5-10-Methenyltetrahydrofolate. EC 6.3.3.2
25. 5-Formiminotetrahydrofolate ammonia-lyase (cyclizing) (rxn01654): NH3 + 5-10-Methenyltetrahydrofolate => 2 H+ + 5-Formiminotetrahydrofolate. EC 4.3.1.4
26. 5,10-methylenetetrahydrofolate:NADP+ oxidoreductase (rxn00907): NADP + 5-10-Methylenetetrahydrofolate <=> NADPH + 5-10-Methenyltetrahydrofolate. EC 1.5.1.5; dG'0 1.2 +/- 0.0 kcal/mol (openTECR)
27. 5-methyltetrahydrofolate:NADP+ oxidoreductase (rxn00910): NADP + 5-Methyltetrahydrofolate <=> NADPH + H+ + 5-10-Methylenetetrahydrofolate. EC 1.5.1.20
28. 5,10-Methylenetetrahydrofolate:dUMP C-methyltransferase (rxn01520): 5-10-Methylenetetrahydrofolate + dUMP => dTMP + Dihydrofolate. EC 2.1.1.45
29. 5-Formyltetrahydrofolate:L-glutamate N-formiminotransferase (rxn02283): L-Glutamate + 5-Formyltetrahydrofolate <=> H+ + Tetrahydrofolate + N-Formyl-L-glutamate. EC 2.1.2.5
30. 5,10-methylenetetrahydrofolate,NADPH:dUMP C-methyltransferase (rxn04464): 5-10-Methylenetetrahydrofolate + dUMP + FADH2 => FAD + Tetrahydrofolate + dTMP. EC 2.1.1.148
31. 5-methyltetrahydrofolate:NAD+ oxidoreductase (rxn04954): NAD + 5-Methyltetrahydrofolate <=> NADH + H+ + 5-10-Methylenetetrahydrofolate. EC 1.5.1.20
32. 5-methyltetrahydrofolate:ferredoxin oxidoreductase (rxn14396): 2 H+ + 5-10-Methylenetetrahydrofolate + 2 Reducedferredoxin <=> 5-Methyltetrahydrofolate + 2 Oxidizedferredoxin. EC 1.5.7.1
33. 10-Formyltetrahydrofolate:L-methionyl-tRNA N-formyltransferase (rxn06538): 10-Formyltetrahydrofolate + L-Methionyl-tRNA <=> H+ + Tetrahydrofolate + N-Formylmethionyl-tRNA. EC 2.1.2.9
34. RXN-8850.d (rxn37797): NADPH + H+ + 5-10-Methylenetetrahydrofolate + dUMP => NADP + Tetrahydrofolate + dTMP. EC 2.1.1.148